Bbs4 (MGI:MGI:2143311)
GO-CAM causal activity model. Organism: Mus musculus.

Annotated activities:
- Bbs4 has RNA polymerase II-specific DNA-binding transcription factor binding [GO_REF:0000008]
- Bbs4 acts causally upstream of or within negative regulation of actin filament polymerization (occurs in kidney medulla cell) [PMID 23716571]
- Bbs4 acts causally upstream of or within negative regulation of GTPase activity (occurs in kidney medulla cell) [PMID 23716571]
- Bbs4 acts causally upstream of or within negative regulation of gene expression [PMID 18317593, PMID 19150989]
- Bbs4 acts causally upstream of or within striatum development [PMID 18032602]
- Bbs4 acts causally upstream of or within hippocampus development [PMID 18032602]
- Bbs4 acts causally upstream of or within protein localization to photoreceptor outer segment (occurs in retina; primary input Rho) [PMID 21444805]
- Bbs4 acts causally upstream of or within microtubule cytoskeleton organization (occurs in olfactory epithelium) [PMID 15322545]
- Bbs4 acts causally upstream of or within regulation of non-motile cilium assembly (occurs in kidney epithelial cell) [PMID 17519557]
- Bbs4 acts causally upstream of or within positive regulation of multicellular organism growth [PMID 18317593]
- Bbs4 acts causally upstream of or within photoreceptor cell maintenance (occurs in eye) [PMID 20398886]
- Bbs4 acts causally upstream of or within neuron migration (occurs in cerebral cortex) [PMID 18762586]
- Bbs4 acts causally upstream of or within sensory perception of smell [PMID 15322545]
- Bbs4 acts causally upstream of or within photoreceptor cell maintenance (occurs in photoreceptor layer) [PMID 17591906]
- Bbs4 acts causally upstream of or within face development (occurs in cranium) [PMID 18443298]
- Bbs4 acts causally upstream of or within non-motile cilium assembly (occurs in brain) [PMID 24695551]
- Bbs4 acts causally upstream of or within social behavior [PMID 16794820]
- Bbs4 acts causally upstream of or within fat pad development [PMID 16794820]
- Bbs4 acts causally upstream of or within leptin-mediated signaling pathway (occurs in hypothalamus) [PMID 19150989]
- Bbs4 acts causally upstream of or within response to leptin [PMID 18317593]
- Bbs4 acts causally upstream of or within regulation of lipid metabolic process [PMID 15173597]
- Bbs4 acts causally upstream of or within hippocampus development (occurs in brain) [PMID 24695551]
- Bbs4 acts causally upstream of or within negative regulation of systemic arterial blood pressure [PMID 18317593]
- Bbs4 acts causally upstream of or within photoreceptor cell outer segment organization (occurs in retina; occurs in retinal rod cell) [PMID 23178122]
- Bbs4 acts causally upstream of or within cerebral cortex development [PMID 18032602]
- Bbs4 acts causally upstream of or within protein localization to photoreceptor outer segment (primary input Opn1sw) [PMID 18022666]
- Bbs4 acts causally upstream of or within regulation of non-motile cilium assembly (occurs in metanephros) [PMID 17519557]
- Bbs4 acts causally upstream of or within retinal rod cell development (occurs in retina; results in development of retinal rod cell) [PMID 15173597]
- Bbs4 acts causally upstream of or within adult behavior [PMID 15539463]
- Bbs4 acts causally upstream of or within protein localization to photoreceptor outer segment (primary input Rho) [PMID 18022666]
- Bbs4 acts causally upstream of or within positive regulation of cilium assembly [PMID 15173597]
- Bbs4 acts causally upstream of or within spermatid development (occurs in sperm; occurs in seminiferous tubule) [PMID 15173597]
- Bbs4 acts causally upstream of or within brain morphogenesis [PMID 18032602]
- Bbs4 acts causally upstream of or within neural tube closure [PMID 16170314]
- Bbs4 acts causally upstream of or within dendrite development (occurs in olfactory epithelium) [PMID 15322545]
- Bbs4 acts causally upstream of or within retina homeostasis [PMID 15322545]
- Bbs4 acts causally upstream of or within regulation of stress fiber assembly (occurs in kidney medulla cell) [PMID 23716571]
- Bbs4 acts causally upstream of or within non-motile cilium assembly (occurs in organ of Corti; occurs in cochlear outer hair cell) [PMID 16170314]
- Bbs4 acts causally upstream of or within non-motile cilium assembly (occurs in olfactory epithelium) [PMID 15322545]
- Bbs4 acts causally upstream of or within intracellular protein localization [PMID 22228099]
- Bbs4 acts causally upstream of or within photoreceptor cell maintenance (occurs in retina) [PMID 23943788]
- Bbs4 acts causally upstream of or within ventricular system development (occurs in brain) [PMID 24695551]
- Bbs4 has protein binding; input Spag6l [PMID 31146259]
- Bbs4 has protein binding; input Pcm1 [PMID 27979967]
- Bbs4 has protein binding; input C2cd3 [PMID 24469809]
- Bbs4 has protein binding; input Bbs1 [PMID 27979967]
- Bbs4 has protein binding; input Dzip1 [PMID 27979967]
Other statements:
- Bbs4 (located in centriolar satellite) [PMID 27979967]
- Bbs4 (located in centrosome) [GO_REF:0000008]
- Bbs4 (located in ciliary basal body) [PMID 22922713]
- Bbs4 (located in membrane (part of testis)) [PMID 22139371]
- Bbs4 (located in photoreceptor connecting cilium) [PMID 23943788]
- Bbs4 (located in photoreceptor inner segment (part of photoreceptor layer inner segment)) [PMID 18022666]
- Bbs4 (located in photoreceptor outer segment (part of retina)) [PMID 23943788]
- Bbs4 (part of BBSome (part of eye)) [PMID 20080638]
- Bbs4 (part of BBSome (part of testis)) [PMID 20080638]
- Bbs4 (part of BBSome (part of testis)) [PMID 22072986]
- Bbs4 (part of BBSome) [GO_REF:0000008]